RHEA:37967: aldose reductase

Enzyme classification: EC 1.1.1.21, aldose reductase
Equation: galactitol + NADP(+) = D-galactose + NADPH + H(+)
Participants:
- galactitol: CHEBI:16813; formula C6H14O6, charge 0; SMILES OC[C@@H](O)[C@H](O)[C@H](O)[C@@H](O)CO
- NADP(+) [NADP(3−)]: CHEBI:58349; formula C21H25N7O17P3, charge -3; SMILES NC(=O)c1ccc[n+]([C@@H]2O[C@H](COP(=O)([O-])OP(=O)([O-])OC[C@H]3O[C@@H](n4cnc5c(N)ncnc54)[C@H](OP(=O)([O-])[O-])[C@@H]3O)[C@@H](O)[C@H]2O)c1
- D-galactose [D-galactopyranose]: CHEBI:4139; formula C6H12O6, charge 0; SMILES OC[C@H]1OC(O)[C@H](O)[C@@H](O)[C@H]1O
- NADPH [NADPH(4−)]: CHEBI:57783; formula C21H26N7O17P3, charge -4; SMILES NC(=O)C1=CN([C@@H]2O[C@H](COP(=O)([O-])OP(=O)([O-])OC[C@H]3O[C@@H](n4cnc5c(N)ncnc54)[C@H](OP(=O)([O-])[O-])[C@@H]3O)[C@@H](O)[C@H]2O)C=CC1
- H(+) [hydron]: CHEBI:15378; formula H, charge 1; SMILES [H+]
Reaction SMILES (left to right): OC[C@@H](O)[C@H](O)[C@H](O)[C@@H](O)CO.NC(=O)C1=CC=C[N+]([C@@H]2O[C@H](COP(=O)([O-])OP(=O)([O-])OC[C@H]3O[C@@H](N4C=NC5=C4N=CN=C5N)[C@H](OP(=O)([O-])[O-])[C@@H]3O)[C@@H](O)[C@H]2O)=C1>>OC[C@H]1OC(O)[C@H](O)[C@@H](O)[C@H]1O.NC(=O)C1=CN([C@@H]2O[C@H](COP(=O)([O-])OP(=O)([O-])OC[C@H]3O[C@@H](N4C=NC5=C4N=CN=C5N)[C@H](OP(=O)([O-])[O-])[C@@H]3O)[C@@H](O)[C@H]2O)C=CC1.[H+]
Status: approved, chemically balanced.
Cross-references: KEGG R01095; MetaCyc RXN-12078
Specific form of: an alditol + NADP(+) = an aldose + NADPH + H(+) (RHEA:12789)

Enzymes curated in Swiss-Prot (6 proteins, 6 organisms):
- Homo sapiens (Human): AKR1B1, Aldo-keto reductase family 1 member B1 (P15121; experimental; PMID:4402695)
- Bos taurus (Bovine): AKR1B1, Aldo-keto reductase family 1 member B1 (P16116; by similarity)
- Mus musculus (Mouse): Akr1b1, Aldo-keto reductase family 1 member B1 (P45376; by similarity)
- Oryctolagus cuniculus (Rabbit): AKR1B1, Aldo-keto reductase family 1 member B1 (P15122; by similarity)
- Rattus norvegicus (Rat): Akr1b1, Aldo-keto reductase family 1 member B1 (P07943; by similarity)
- Sus scrofa (Pig): AKR1B1, Aldo-keto reductase family 1 member B1 (P80276; by similarity)

Literature: PMID:4402695, PMID:21212945
